Subunit: B0I1S0
Organism: Homo sapiens

Complexes listed under this subunit:
B0I1S0 x2 [PDB; PDB:6rla]